Paper: PMC7939133
Pathway figure: Coordination chemistry of the CuZ site in nitrous oxide reductase and its synthetic mimics
